ZNF746 (zinc finger protein 746)
Homo sapiens, CollecTRI2

Regulator class: DNA-binding transcription factor
Content: signed links from curated resources and from text mining of abstracts (ExTRI2); counts in brackets are statements of an increase or a decrease

Activated targets (11):
- POU5F1 (POU class 5 homeobox 1): ExTRI2; PMID 24145959
- CCL2 (C-C motif chemokine ligand 2): ExTRI2; PMID 37730102
- MMP1 (matrix metallopeptidase 1): ExTRI2; PMID 24145959
- SNAI2 (snail family transcriptional repressor 2): ExTRI2; PMID 24145959
- CDKN1A (cyclin dependent kinase inhibitor 1A): ExTRI2 (2 up, 0 down); PMID 32398756
- NANOG (Nanog homeobox): ExTRI2; PMID 24145959
- MMP9 (matrix metallopeptidase 9): ExTRI2 (2 up, 0 down); PMID 24145959, 30372570
- CSF1 (colony stimulating factor 1): ExTRI2; PMID 37730102
- TP53 (tumor protein p53): ExTRI2; PMID 25315684
- PCK1 (phosphoenolpyruvate carboxykinase 1): GOA; PMID 21376232
- MMP2 (matrix metallopeptidase 2): ExTRI2; PMID 24145959

Repressed targets (9):
- CDH1 (cadherin 1): ExTRI2 (0 up, 2 down); PMID 24145959
- HIF1A (hypoxia inducible factor 1 subunit alpha): ExTRI2 (1 up, 1 down); PMID 29287724
- MFN1 (mitofusin 1): ExTRI2; PMID 38047497
- MFN2 (mitofusin 2): ExTRI2; PMID 38047497
- MYC (MYC proto-oncogene, bHLH transcription factor): ExTRI2 (1 up, 1 down); PMID 29628506, 34440834
- NFE2L2 (NFE2 like bZIP transcription factor 2): ExTRI2; PMID 38085818
- NRF1 (nuclear respiratory factor 1): ExTRI2 (0 up, 3 down); PMID 21376232, 24145959, 34062393
- PPARGC1A (PPARG coactivator 1 alpha): ExTRI2, GOA, SIGNOR (2 up, 25 down); PMID 21376232, 27086851, 21708898, 32197837, 33077496, 38151567, 28122242, 35623300 and 8 more
- TKT (transketolase): ExTRI2 (0 up, 7 down); PMID 28939041, 29287724
